Organism: Homo sapiens

Receptors in cell-cell communication lists:
- SHANK1 (SH3 and multiple ankyrin repeat domains protein 1): listed by Baccin 2019 (via LIANA), OmniPath ligrecextra; most lists have ligand and receptor the other way round; PMID 16192279
- APOA1 (Apolipoprotein A-I): listed by NicheNet v2; most lists have ligand and receptor the other way round
- MEGF10 (Multiple epidermal growth factor-like domains protein 10): listed by NicheNet v2

Ligand: ABCA1
Protein name: Phospholipid-transporting ATPase ABCA1